Data on one enzyme class from the literature (BRENDA) (part 2 of 3)

Bareis, P.; Kallay, E.; Bischof, M.G.; Bises, G.; Hofer, H.; Potzi, C.; Manhardt, T.; Bland, R.; Cross, H.S. Clonal differences in expression of 25-hydroxyvitamin D(3)-1alpha-hydroxylase, of 25-hydroxyvitamin D(3)-24-hydroxylase, and of the vitamin D receptor in human colon carcinoma cells: effects of epidermal growth factor and 1alpha,25-dihydroxyvitamin D(3) (2002), Exp. Cell Res., 276, 320-327.
Organisms: Homo sapiens
Reaction and mechanism: calcidiol + 2 reduced adrenodoxin + 2 H+ + O2 = calcitriol + 2 oxidized adrenodoxin + H2O (cytochrome P-450 enzyme)
Substrates and products: calcidiol + NADPH + O2 -> calcitriol + NADP+ + H2O (highly specific for calcidiol, calcidiol is identical with 25-hydroxycholecalciferol; product: calcitriol is identical with 1,25-dihydroxycholecalciferol)
Activators (+): 1,25-Dihydroxycholecalciferol (increases mRNA expression in highly differentiated cells like Caco-2/15); Epidermal growth factor (i.e. EGF); Epidermal growth factor (increases mRNA expression in highly differentiated cells like Caco-2/15)
Inhibitors (-): 1,25-Dihydroxycholecalciferol (calcitriol; decreases mRNA expression in less differentiated cells like Caco-2/AQ and COGA-1A and -1E); Epidermal growth factor (decreases mRNA expression in less differentiated cells like Caco-2/AQ and COGA-1A and -1E; i.e. EGF)
Source tissue: Caco-2 cell; colonic carcinoma cell line (cell line COGA)

Inouye, K.; Sakaki, T. Enzymatic studies on the key enzymes of vitamin D metabolism; 1alpha-hydroxylase (CYP27B1) and 24-hydroxylase (CYP24) (2001), Biotechnol. Annu. Rev., 7, 179-194.
Organisms: Homo sapiens, Mus musculus
Reaction and mechanism: calcidiol + 2 reduced adrenodoxin + 2 H+ + O2 = calcitriol + 2 oxidized adrenodoxin + H2O (reconstitution of the enzyme system in E. coli cells, consisting of NADH-adrenodoxin reductase, adrenodoxin and CYP27B1) [Mus musculus, Homo sapiens]; calcidiol + 2 reduced adrenodoxin + 2 H+ + O2 = calcitriol + 2 oxidized adrenodoxin + H2O (cytochrome P-450 enzyme) [Mus musculus, Homo sapiens]; calcidiol + 2 reduced adrenodoxin + 2 H+ + O2 = calcitriol + 2 oxidized adrenodoxin + H2O (reconstituted with cytochrome P-450, adrenal ferredoxin, i.e. adrenodoxin, and adrenodoxin reductase) [Mus musculus, Homo sapiens]
Natural substrates and products: (24R),25-dihydroxycholecalciferol + NADPH + O2 -> 1alpha,24,25-trihydroxycholecalciferol + NADP+ + H2O [Mus musculus, Homo sapiens]; 25-hydroxycholecalciferol + NADPH + O2 -> calcitriol + NADP+ + H2O (recombinant in E. coli) [Mus musculus, Homo sapiens]; 25-hydroxycholecalciferol + NADPH + O2 -> calcitriol + NADP+ + H2O (central role in calcium regulation) [Mus musculus, Homo sapiens]
Substrates and products: (24R),25-dihydroxycholecalciferol + NADPH + O2 -> 1alpha,24,25-trihydroxycholecalciferol + NADP+ + H2O (higher activity than with 25-hydroxycholecalciferol) [Mus musculus, Homo sapiens]; 24,25-dihydroxycholecalciferol + reduced adrenodoxin + O2 <=> 1alpha,24,25-trihydroxycholecalciferol + oxidized adrenodoxin + H2O [Mus musculus]; calcidiol + NADPH + O2 -> calcitriol + NADP+ + H2O (highly specific for calcidiol, calcidiol is identical with 25-hydroxycholecalciferol; product: calcitriol is identical with 1,25-dihydroxycholecalciferol) [Mus musculus, Homo sapiens]; the 25-hydroxy group is essential for 1alpha-hydroxylating activity, the 24-hydroxy group enhances the activity, the 23-hydroxy group strongly reduces activity [Mus musculus, Homo sapiens]
Cofactors: NADPH [Mus musculus, Homo sapiens]
Inhibitors (-): vitamin D3 [Homo sapiens, Mus musculus]
Ki: 0.001-0.002 mM for vitamin D3 [Mus musculus, Homo sapiens]
KM: 0.0011 mM for (24R),25-dihydroxycholecalciferol [Homo sapiens]; 0.0013 mM for 24,25-dihydroxycholecalciferol [Mus musculus]; 0.0027 mM for 25-hydroxycholecalciferol [Mus musculus, Homo sapiens]
Specific activity: 0.0000002 µmol/min/mg [Homo sapiens]; 0.0000002 µmol/min/mg (substrate 23,25-dihydroxycholecalciferol) [Mus musculus]; 0.00000042 µmol/min/mg (substrate 24-oxo-25-hydroxycholecalciferol, recombinant reconstituted system) [Homo sapiens]; 0.00000058 µmol/min/mg (substrate 25-hydroxycholecalciferol, recombinant reconstituted system) [Homo sapiens]; 0.0000011 µmol/min/mg (substrate 24-oxo-25-hydroxycholecalciferol) [Mus musculus]; 0.0000015 µmol/min/mg [Mus musculus]; 0.0000015 µmol/min/mg (substrate 24,25-dihydroxycholecalciferol) [Homo sapiens]; 0.0000043 µmol/min/mg (substrate 24,25-dihydroxycholecalciferol) [Mus musculus]
Localisation: mitochondrion [Mus musculus, Homo sapiens]
Source tissue: kidney [Mus musculus, Homo sapiens]
Molecular weight: 50000 Da (recombinant enzyme) [Mus musculus]
Cloning: expression in Escherichia coli [Mus musculus]

Diaz, L.; Arranz, C.; Avila, E.; Halhali, A.; Vilchis, F.; Larrea, F. Expression and activity of 25-hydroxyvitamin D-1alpha-hydroxylase are restricted in cultures of human syncytiotrophoblast cells from preeclamptic pregnancies (2002), J. Clin. Endocrinol. Metab., 87, 3876-3882.
Organisms: Homo sapiens
Reaction and mechanism: calcidiol + 2 reduced adrenodoxin + 2 H+ + O2 = calcitriol + 2 oxidized adrenodoxin + H2O (cytochrome P-450 enzyme)
Natural substrates and products: 25-hydroxycholecalciferol + NADPH + O2 -> calcitriol + NADP+ + H2O (central role in calcium regulation)
Substrates and products: calcidiol + NADPH + O2 -> calcitriol + NADP+ + H2O (highly specific for calcidiol, calcidiol is identical with 25-hydroxycholecalciferol; product: calcitriol is identical with 1,25-dihydroxycholecalciferol)
Activators (+): Epidermal growth factor (stimulates); Epidermal growth factor (i.e. EGF)
Localisation: mitochondrion
Source tissue: placenta (syncytiotrophoblast cells from preeclamptic pregnancies)

Hosseinpour, F.; Norlin, M.; Wikvall, K. Kidney microsomal 25- and 1alpha-hydroxylase in vitamin D metabolism: catalytic properties, molecular cloning, cellular localization and expression during development (2002), Biochim. Biophys. Acta, 1580, 133-144.
Organisms: Sus scrofa
Natural substrates and products: 25-hydroxycholecalciferol + NADPH + O2 -> calcitriol + NADP+ + H2O
Substrates and products: calcidiol + NADPH + O2 -> calcitriol + NADP+ + H2O (enzyme shows vitamin D3 25- and 1alpha-hydroxylase activity; product: calcitriol is identical with 1,25-dihydroxycholecalciferol); calcidiol + NADPH + O2 -> calcitriol + NADP+ + H2O (highly specific for calcidiol, calcidiol is identical with 25-hydroxycholecalciferol; product: calcitriol is identical with 1,25-dihydroxycholecalciferol)
Localisation: microsome (vitamin D3 25- and 1alpha-hydroxylase)
Source tissue: kidney (proximal tubular cells); liver
Molecular weight: 56370 Da (predicted from DNA sequence analysis)
Cloning: expression in COS cells, vitamin D3 25- and 1alpha-hydroxylase, DNA sequence analysis
Purification: vitamin D3 25- and 1alpha-hydroxylase

Somjen, D.; Weisman, Y.; Kohen, F.; Gayer, B.; Limor, R.; Sharon, O.; Jaccard, N.; Knoll, E.; Stern, N. 25-Hydroxyvitamin D3-1alpha-hydroxylase is expressed in human vascular smooth muscle cells and is upregulated by parathyroid hormone and estrogenic compounds (2005), Circulation, 111, 1666-1671.
Organisms: Homo sapiens
Natural substrates and products: 25-hydroxyvitamin D3 + NADPH + O2 -> 1alpha,25-dihydroxyvitamin D3 + NADP+ + H2O (final step of the activation of vitamin D)
Substrates and products: 25-hydroxyvitamin D3 + NADPH + O2 -> 1alpha,25-dihydroxyvitamin D3 + NADP+ + H2O
Activators (+): treatment of cells with parathyroid hormone, estradiol-17beta, raloxifene, genistein, biochainin A, or 6-carboxy biochainin A increases cellular mRNA-level
Source tissue: kidney; vascular smooth muscle cell

Panda, D.K.; Miao, D.; Bolivar, I.; Li, J.; Huo, R.; Hendy, G.N.; Goltzman, D. Inactivation of the 25-hydroxyvitamin D 1alpha-hydroxylase and vitamin D receptor demonstrates independent and interdependent effects of calcium and vitamin D on skeletal and mineral homeostasis (2004), J. Biol. Chem., 279, 16754-16766.
Organisms: Mus musculus
Natural substrates and products: 25-hydroxyvitamin D3 + NADPH + O2 -> 1alpha,25-dihydroxyvitamin D3 + NADP+ + H2O (final step of the activation of vitamin D)
Substrates and products: 25-hydroxyvitamin D3 + NADPH + O2 -> 1alpha,25-dihydroxyvitamin D3 + NADP+ + H2O
Source tissue: kidney

St-Arnaud, R.; Dardenne, O.; Prud'homme, J.; Hacking, S.A.; Glorieux, F.H. Conventional and tissue-specific inactivation of the 25-hydroxyvitamin D-1alpha-hydroxylase (CYP27B1) (2003), J. Cell. Biochem., 88, 245-251.
Organisms: Mus musculus
Natural substrates and products: 25-hydroxyvitamin D3 + NADPH + O2; comment, then products: final step of the activation of vitamin D 1alpha,25-dihydroxyvitamin D3 + NADP+ + H2O
Substrates and products: 25-hydroxyvitamin D3 + NADPH + O2 -> 1alpha,25-dihydroxyvitamin D3 + NADP+ + H2O; 25-hydroxyvitamin D3 + NADPH + O2 final step of the activation of vitamin D; products: 1alpha,25-dihydroxyvitamin D3 + NADP+ + H2O
Source tissue: kidney; renal cortex highest activity in proximal tubule
Organism: CYP27B1 knockout mice, normal development when fed a 1alpha,25-dihydroxyvitamin D replacement or a high-calcium diet

Eyles, D.W.; Smith, S.; Kinobe, R.; Hewison, M.; McGrath, J.J. Distribution of the vitamin D receptor and 1alpha-hydroxylase in human brain (2005), J. Chem. Neuroanat., 29, 21-30.
Organisms: Homo sapiens
Natural substrates and products: 25-hydroxyvitamin D3 + NADPH + O2 -> 1alpha,25-dihydroxyvitamin D3 + NADP+ + H2O (final step of the activation of vitamin D)
Substrates and products: 25-hydroxyvitamin D3 + NADPH + O2 -> 1alpha,25-dihydroxyvitamin D3 + NADP+ + H2O
Localisation: cytoplasm
Source tissue: brain (distributed throughout all brain regions, neurons and glial cells); hypothalamus (high enzyme level); kidney; substantia nigra (high enzyme level in large dopaminergic neurons)

Diesel, B.; Seifert, M.; Radermacher, J.; Fischer, U.; Tilgen, W.; Reichrath, J.; Meese, E. Towards a complete picture of splice variants of the gene for 25-hydroxyvitamin D3 1alpha-hydroxylase in brain and skin cancer (2004), J. Steroid Biochem. Mol. Biol., 89-90, 527-532.
Organisms: Homo sapiens
Natural substrates and products: 25-hydroxyvitamin D3 + NADPH + O2 -> 1alpha,25-dihydroxyvitamin D3 + NADP+ + H2O (final step of the activation of vitamin D)
Substrates and products: 25-hydroxyvitamin D3 + NADPH + O2 -> 1alpha,25-dihydroxyvitamin D3 + NADP+ + H2O
Source tissue: cervix carcinoma cell; glioblastoma multiforme cell; glioma cell; kidney; melanoma cell

Khorchide, M.; Lechner, D.; Cross, H.S. Epigenetic regulation of vitamin D hydroxylase expression and activity in normal and malignant human prostate cells (2005), J. Steroid Biochem. Mol. Biol., 93, 167-172.
Organisms: Homo sapiens
Natural substrates and products: 25-hydroxyvitamin D3 + NADPH + O2 -> 1alpha,25-dihydroxyvitamin D3 + NADP+ + H2O (final step of the activation of vitamin D)
Substrates and products: 25-hydroxyvitamin D3 + NADPH + O2 -> 1alpha,25-dihydroxyvitamin D3 + NADP+ + H2O
Activators (+): 5-aza-2-deoxycytidine together with trichostatin A increases mRNA expression in DU-145 cells
Source tissue: DU-145 cell (malignant prostate cell line); kidney; PNT-2 cell (normal prostate cell line); prostate (tumor tissue)

Ma, J.F.; Nonn, L.; Campbell, M.J.; Hewison, M.; Feldman, D.; Peehl, D.M. Mechanisms of decreased Vitamin D 1alpha-hydroxylase activity in prostate cancer cells (2004), Mol. Cell. Endocrinol., 221, 67-74.
Organisms: Homo sapiens
Natural substrates and products: 25-hydroxyvitamin D3 + NADPH + O2 -> 1alpha,25-dihydroxyvitamin D3 + NADP+ + H2O (final step of the activation of vitamin D, involved in tumor suppressing activity due to the tumor growth inhibiting effect of 1alpha,25-dihydroxyvitamin D3)
Substrates and products: 25-hydroxyvitamin D3 + NADPH + O2 -> 1alpha,25-dihydroxyvitamin D3 + NADP+ + H2O
Localisation: mitochondrion
Source tissue: DU-145 cell (prostate cancer cell line, greatly decreased activity of 25-hydroxyvitamin D-1alpha-hydroxylase due to decreased RNA transcription); kidney; LNCaP cell (prostate cancer cell line, greatly decreased activity of 25-hydroxyvitamin D-1alpha-hydroxylase due to decreased RNA transcription); PC-3 cell (prostate cancer cell line, greatly decreased activity of 25-hydroxyvitamin D-1alpha-hydroxylase due to decreased RNA transcription); prostate (tissue obtained from normal prostate, benign prostatic hyperplastia or cancer, primary and cultured prostate cancer cells have greatly decreased activity of 25-hydroxyvitamin D-1alpha-hydroxylase and are therefore resistant to the tumor suppressing activity of circulating 25-hydroxyvitamin D3)
Molecular weight: 56000 Da (SDS-PAGE)

Friedrich, M.; Diesing, D.; Cordes, T.; Fischer, D.; Becker, S.; Chen, T.C.; Flanagan, J.N.; Tangpricha, V.; Gherson, I.; Holick, M.F.; Reichrath, J. Analysis of 25-hydroxyvitamin D3-1alpha-hydroxylase in normal and malignant breast tissue (2006), Anticancer Res., 26, 2615-2620.
Organisms: Homo sapiens
Natural substrates and products: 25-hydroxyvitamin D + NADPH + O2 -> 1alpha,25-dihydroxyvitamin D + NADP+ + H2O; the enzyme is involved in local production of 1alpha,25-dihydroxyvitamin D, i.e. 1alpha,25(OH)2D3, in tumorigenesis
Cofactors: NADPH
Inhibitors (-): clotrimazole (in vivo in MCF-7 cells)
Source tissue: breast; breast cancer cell; colonic cancer cell; MCF-7 cell; prostate cancer cell

Furster, C.; Bergman, T.; Wikvall, K. Biochemical characterization of a truncated form of CYP27A purified from rabbit liver mitochondria (1999), Biochem. Biophys. Res. Commun., 263, 663-666.
Organisms: Oryctolagus cuniculus
Natural substrates and products: 25-hydroxyvitamin D + NADPH + O2 -> 1alpha,25-dihydroxyvitamin D + NADP+ + H2O
Substrates and products: a multifunctional enzyme catalyzing also the reaction of cholestanetriol 26-monooxygenase, EC 1.14.13.15, as well as oxidation of 5beta-cholestane-3alpha,7alpha,12alpha,27-tetraol into the corresponding C27-acid, and the 24- and 25-hydroxylation of cholesterol, the truncated enzyme form is less efficient than the full-length CYP27A in the 27-hydroxylation of C27-sterols, and much less efficient in the 25-hydroxylation of 1alpha-hydroxyvitamin D3
Cofactors: NADPH
Activators (+): the enzyme is not affected by cardiolipin and dilauroylphosphatidylcholine
Inhibitors (-): the enzyme is not affected by cardiolipin and dilauroylphosphatidylcholine
Specific activity: 1alpha-hydroxylation activity of the full-length enzyme form is 10fold higher than the activity of the truncated enzyme form
Localisation: mitochondrion
Source tissue: kidney (truncated enzyme form); liver (truncated enzyme form); no truncated enzyme form in lung, testis, heart, or brain mitochondria; small intestine (truncated enzyme form); spleen (truncated enzyme form)
Post-translational modification: proteolytic modification (the naturally occuring truncated enzyme form is formed by via proteolytic processing of CYP27A by endogenous protease)
Subunits: x * 52000, full-length enzyme form, SDS-PAGE, x * 51000, truncated enzyme form, SDS-PAGE; amino acid sequence comparison of full-length and truncated enzyme forms
Molecular weight: 51000 Da (x * 52000, full-length enzyme form, SDS-PAGE, x * 51000, truncated enzyme form, SDS-PAGE); 52000 Da (x * 52000, full-length enzyme form, SDS-PAGE, x * 51000, truncated enzyme form, SDS-PAGE)
pH optimum: 7.4 (assay at)
Purification: full-length and truncated enzyme forms from liver mitochondria

Segersten, U.; Holm, P.K.; Björklund, P.; Hessman, O.; Nordgren, H.; Binderup, L.; Akerström, G.; Hellman, P.; Westin, G. 25-Hydroxyvitamin D3 1alpha-hydroxylase expression in breast cancer and use of non-1alpha-hydroxylated vitamin D analogue (2005), Breast Cancer Res., 7, R980-R986.
Organisms: Homo sapiens
Natural substrates and products: 25-hydroxyvitamin D + NADPH + O2; comment, then products: the enzyme hydroxylates the major circulating form of vitamin D to the active systemic hormone 1,25(OH)2D3, local production of 1,25(OH)2D3 appears to occur also at other sites where 1alpha-hydroxylase is expressed for autocrine/paracrine regulation, overview 1alpha,25-dihydroxyvitamin D + NADP+ + H2O
Substrates and products: 25-hydroxyvitamin D + NADPH + O2 -> 1alpha,25-dihydroxyvitamin D + NADP+ + H2O; 25-hydroxyvitamin D + NADPH + O2 the enzyme hydroxylates the major circulating form of vitamin D to the active systemic hormone 1,25(OH)2D3, local production of 1,25(OH)2D3 appears to occur also at other sites where 1alpha-hydroxylase is expressed for autocrine/paracrine regulation, overview; products: 1alpha,25-dihydroxyvitamin D + NADP+ + H2O
Cofactors: NADPH
Activators (+): EB1285, a non-1alpha-hydroxylated vitamin D analogue prodrug of EB1089, shows about 20% ketoconazole-sensitive transcription activation of the enzyme
Localisation: mitochondrion
Source tissue: breast; breast cancer cell the enzyme expression is reduced in breast cancer cell specimen compared to healthy breast tissue; MCF-7 cell; parathyroid gland enzyme expression in secondary hyperparathyroidism; renal tubule

Matusiak, D.; Murillo, G.; Carroll, R.E.; Mehta, R.G.; Benya, R.V. Expression of vitamin D receptor and 25-hydroxyvitamin D3-1{alpha}-hydroxylase in normal and malignant human colon (2005), Cancer Epidemiol. Biomarkers Prev., 14, 2370-2376.
Organisms: Homo sapiens
Natural substrates and products: 25-hydroxyvitamin D + NADPH + O2 -> 1alpha,25-dihydroxyvitamin D + NADP+ + H2O (bioactivation); 25(OH)D3 therapy is useful for colorectal cancer chemoprevention but provitamin D is less likely to be useful for colorectal cancer chemotherapy, overview
Substrates and products: 25-hydroxyvitamin D + NADPH + O2 -> 1alpha,25-dihydroxyvitamin D + NADP+ + H2O
Cofactors: NADPH
Source tissue: colon (healthy and malignant, high expression level, 1alpha-hydroxylase is present at equal high levels in normal colonic epithelium as in ACFs, polyps, and colorectal cancer irrespective of tumor cell differentiation); epithelial cell (colonic, healthy and malignant, high expression level); both 1alpha-hydroxylase and vitaminD receptor levels are negligible in tumor cells metastasizing to regional lymph nodes

Kallay, E.; Bises, G.; Bajna, E.; Bieglmayer, C.; Gerdenitsch, W.; Steffan, I.; Kato, S.; Armbrecht, H.J.; Cross, H.S. Colon-specific regulation of vitamin D hydroxylases - a possible approach for tumor prevention (2005), Carcinogenesis, 26, 1581-1589.
Organisms: Homo sapiens
Natural substrates and products: 25-hydroxyvitamin D + NADPH + O2 -> 1alpha,25-dihydroxyvitamin D + NADP+ + H2O (1,25-dihydroxyvitamin D3 (1,25-D3) is a key determinant of calcium homeostasis, cell proliferation and differentiation, calcium and vitamin D might have a protective function against colorectal tumor pathogenesis, overview); colonic and renal vitamin D hydroxylases are regulated independently
Substrates and products: 25-hydroxyvitamin D + NADPH + O2 -> 1alpha,25-dihydroxyvitamin D + NADP+ + H2O
Cofactors: NADPH
Source tissue: Caco-2 cell; colon (tissue-specific enzyme regulation); tissue-specific expression analysis, colonic and renal vitamin D hydroxylases are regulated independently, while low dietary calcium does not affect colonic expression of vitamin D receptor, VDR, or 25-hydroxyvitamin D3 1alpha-hydroxylase, it influences their renal expression by elevating CYP27B1 expression and reducing VDR and 25-hydroxyvitamin D3 24-hydroxylase expression, overview
Variants: expression of vitamin D hydroxylases in the VDR-/- mouse model, overview
Cloning: expression of vitamin D hydroxylases in the VDR-/- mouse model, overview

Yamamoto, K.; Uchida, E.; Urushino, N.; Sakaki, T.; Kagawa, N.; Sawada, N.; Kamakura, M.; Kato, S.; Inouye, K.; Yamada, S. Identification of the amino acid residue of CYP27B1 responsible for binding of 25-hydroxyvitamin D3 whose mutation causes vitamin D-dependent rickets type 1 (2005), J. Biol. Chem., 280, 30511-30516.
Organisms: Mus musculus
Natural substrates and products: 25-hydroxyvitamin D + NADPH + O2 -> 1alpha,25-dihydroxyvitamin D + NADP+ + H2O (deficiency of the enzyme, due to mutation of residues Q65 and T409, in substrate binding causes vitamin D-dependent rickets type 1, overview)
Substrates and products: 1alpha-hydroxyvitamin D + NADPH + O2 -> 1alpha,25-dihydroxyvitamin D + NADP+ + H2O; 25-hydroxyvitamin D + NADPH + O2 -> 1alpha,25-dihydroxyvitamin D + NADP+ + H2O (binding of 25-hydroxyvitamin D3 in a structural pocket involving residues Q65, S408, and T409, molecular modeling and substrate docking)
Cofactors: NADPH
KM: 0.00013 mM for 25-hydroxyvitamin D (pH 7.4, 37°C, recombinant mutant S408T); 0.00018 mM for 25-hydroxyvitamin D (pH 7.4, 37°C, recombinant mutant S408I); 0.00024 mM for 25-hydroxyvitamin D (pH 7.4, 37°C, recombinant mutant S408A); 0.00028 mM for 25-hydroxyvitamin D (pH 7.4, 37°C, recombinant wild-type enzyme); 0.00052 mM for 1alpha-hydroxyvitamin D (pH 7.4, 37°C, recombinant wild-type enzyme); 0.00054 mM for 25-hydroxyvitamin D (pH 7.4, 37°C, recombinant mutant S408V); 0.00066 mM for 1alpha-hydroxyvitamin D (pH 7.4, 37°C, recombinant mutant S408V)
kcat: 0.0004 s-1 for 1alpha-hydroxyvitamin D (pH 7.4, 37°C, recombinant mutant S408V); 0.0008 s-1 for 25-hydroxyvitamin D (pH 7.4, 37°C, recombinant mutant S408I); 0.006 s-1 for 25-hydroxyvitamin D (pH 7.4, 37°C, recombinant mutant S408A); 0.01 s-1 for 1alpha-hydroxyvitamin D (pH 7.4, 37°C, recombinant wild-type enzyme); 0.013 s-1 for 25-hydroxyvitamin D (pH 7.4, 37°C, recombinant mutant S408V); 0.098 s-1 for 25-hydroxyvitamin D (pH 7.4, 37°C, recombinant mutant S408T); 0.385 s-1 for 25-hydroxyvitamin D (pH 7.4, 37°C, recombinant wild-type enzyme)
Variants: Q65A (site-directed mutagenesis, three-dimensional structure analysis and comparison to the wild-type enzyme); Q65E (site-directed mutagenesis, three-dimensional structure analysis and comparison to the wild-type enzyme); Q65H (site-directed mutagenesis, three-dimensional structure analysis and comparison to the wild-type enzyme); Q65L (site-directed mutagenesis, three-dimensional structure analysis and comparison to the wild-type enzyme); Q65N (site-directed mutagenesis, three-dimensional structure analysis and comparison to the wild-type enzyme); S408A (site-directed mutagenesis, the mutant shows reduced activity compared to the wild-type enzyme, three-dimensional structure analysis and comparison to the wild-type enzyme); S408I (site-directed mutagenesis, the mutant shows reduced activity compared to the wild-type enzyme, three-dimensional structure analysis and comparison to the wild-type enzyme); S408T (site-directed mutagenesis, the mutant shows reduced activity compared to the wild-type enzyme, three-dimensional structure analysis and comparison to the wild-type enzyme); S408V (site-directed mutagenesis, the mutant shows reduced activity compared to the wild-type enzyme, three-dimensional structure analysis and comparison to the wild-type enzyme)
Subunits: three-dimensional structure analysis of wild-type and mutant enzymes, molecular modeling and substrate docking, overview
pH optimum: 7.4 (assay at)
Temperature optimum: 37 °C (assay at)
Cloning: expression of wild-type and mutant enzymes in Escherichia coli strain DH5alpha

Xue, Y.; Zhang, Z.; Karaplis, A.C.; Hendy, G.N.; Goltzman, D.; Miao, D. Exogenous PTH-related protein and PTH improve mineral and skeletal status in 25-hydroxyvitamin D-1alpha-hydroxylase and PTH double knockout mice (2005), J. Bone Miner. Res., 20, 1766-1777.
Organisms: Mus musculus
Natural substrates and products: 25-hydroxyvitamin D + NADPH + O2 -> 1alpha,25-dihydroxyvitamin D + NADP+ + H2O; PTH and PTHrP are involved in enzyme regulation, PTH is the major protein hormone regulating calcium homeostasis, PTHrP is a PTH-like factor responsible for humoral hypercalcemia of malignancy, both peptides are required to achieve normal fetal skeletal morphogenesis, overview
Cofactors: Ferredoxin; NADPH
Source tissue: bone; skeletal system
Variants: construction of 25-hydroxyvitamin D-1alpha-hydroxylase and PTH double knockout mice, NH2-terminal fragments of PTH and PTH-related protein, PTHrP, on the skeleton of young mutant mice is an increase in both endochondral bone and appositional formation without increased bone resorption, phenotype, overview, PTH is the major protein hormone regulating calcium homeostasis, PTHrP is a PTH-like factor responsible for humoral hypercalcemia of malignancy, both peptides are required to achieve normal fetal skeletal morphogenesis

Stoffels, K.; Overbergh, L.; Giulietti, A.; Verlinden, L.; Bouillon, R.; Mathieu, C. Immune regulation of 25-hydroxyvitamin-D3-1alpha-hydroxylase in human monocytes (2006), J. Bone Miner. Res., 21, 37-47.
Organisms: Homo sapiens
Natural substrates and products: 25-hydroxyvitamin D + NADPH + O2 -> 1alpha,25-dihydroxyvitamin D + NADP+ + H2O (the enzyme is responsible for final hydroxylation of vitamin D3, in response to IFNgamma and CD14/TLR4 activation); immune regulation of the enzyme in monocytes, cross-talk between the JAK-STAT, the NFkappaB, and the p38 MAPK pathways is necessary, and direct binding of C/EBPbeta to its recognition sites in the promoter of the 1alpha-hydroxylase gene is a prerequisite, overview
Substrates and products: 25-hydroxyvitamin D + NADPH + O2 -> 1alpha,25-dihydroxyvitamin D + NADP+ + H2O
Cofactors: NADPH
Activators (+): enzyme expression in monocytes is synergistically induced by IFNgamma and CD14/TLR4 ligation and paralleled by 1,25(OH)2D3 production, the induction essentially requires the JAK-STAT, NF-kappaB, and p38 MAPK pathways, expression analysis, overview
Source tissue: monocyte
Cloning: expressionin RAW264.7 cells

Overbergh, L.; Stoffels, K.; Waer, M.; Verstuyf, A.; Bouillon, R.; Mathieu, C. Immune regulation of 25-hydroxyvitamin D-1alpha-hydroxylase in human monocytic THP1 cells: mechanisms of interferon-gamma-mediated induction (2006), J. Clin. Endocrinol. Metab., 91, 3566-3574.
Organisms: Homo sapiens
Natural substrates and products: 25-hydroxyvitamin D + NADPH + O2 -> 1alpha,25-dihydroxyvitamin D + NADP+ + H2O (substrate activation by the rate-limiting enzyme 1alpha-hydroxylase in cells of the immune system under control of immune stimuli, such as interferon-gamma, in pathological situations, such as sarcoidosis, this can lead to systemic excess of 1,25(OH)2D3 and hypercalcemia)
Substrates and products: 25-hydroxyvitamin D + NADPH + O2 -> 1alpha,25-dihydroxyvitamin D + NADP+ + H2O
Cofactors: NADPH
Activators (+): phorbol myristate acetate, lipopolysaccharide, and IFNgamma induce enzyme expression in monocytes, regulation, the induction essentially requires the JAK-STAT, NF-kappaB, and p38 MAPK pathways, chromatin remodeling is required for immune-mediated up-regulation of 1alpha-hydroxylase, overview
Inhibitors (-): inhibitory effects of the MEK inhibitor PD98059, p38 MAPK inhibitor SB203580, and JNK inhibitor SP600125 on the IFNgamma/PMA-induced or IFNgamma/LPS-induced 1alpha-hydroxylase mRNA expression in THP1 cells, overview
Source tissue: macrophage; monocyte; THP-1 cell (monocytic cell line)

Khadzkou, K.; Buchwald, P.; Westin, G.; Dralle, H.; Akerstroem, G.; Hellman, P. 25-hydroxyvitamin D3 1alpha-hydroxylase and vitamin D receptor expression in papillary thyroid carcinoma (2006), J. Histochem. Cytochem., 54, 355-361.
Organisms: Homo sapiens
Natural substrates and products: 25-hydroxyvitamin D + NADPH + O2 -> 1alpha,25-dihydroxyvitamin D + NADP+ + H2O
Cofactors: NADPH
Source tissue: follicular thyroid cancer cell; papillary thyroid cancer cell (high enzyme and vitamin D receptor expression level, especially in regions of lymphocyte infiltration); thyroid gland

Hendrix, I.; Anderson, P.H.; Omdahl, J.L.; May, B.K.; Morris, H.A. Response of the 5-flanking region of the human 25-hydroxyvitamin D 1alpha-hydroxylase gene to physiological stimuli using a transgenic mouse model (2005), J. Mol. Endocrinol., 34, 237-245.
Organisms: Homo sapiens
Natural substrates and products: 25-hydroxyvitamin D + NADPH + O2 -> 1alpha,25-dihydroxyvitamin D + NADP+ + H2O (regulation of enzyme expression in kidney proximal tubules, overview)
Substrates and products: 25-hydroxyvitamin D + NADPH + O2 -> 1alpha,25-dihydroxyvitamin D + NADP+ + H2O
Cofactors: NADPH
Activators (+): dietary calcium and vitamin D depletion induces the enzyme expression
Source tissue: kidney (proximal convoluted tubule)
Variants: construction of a transgenic mouse line expressing 1501 bp of 58 flanking region together with 44 bp of 58 untranslated region of the human CYP27B1 gene fused to the firefly luciferase reporter gene, luciferase protein and mRNA for CYP27B1 are localized to proximal convoluted tubule cells of the kidney with highest levels in 2-week-old animals, overview

Carneiro de Lyra, E.; Amorim da Silva, I.; Katayama, M.L.; Brentani, M.M.; Nonogaki, S.; Goes, J.C.; Folgueira, M.A. 25(OH)D3 and 1,25(OH)2D3 serum concentration and breast tissue expression of 1alpha-hydroxylase, 24-hydroxylase and Vitamin D receptor in women with and without breast cancer (2006), J. Steroid Biochem. Mol. Biol., 100, 184-192.
Organisms: Homo sapiens
Natural substrates and products: 25-hydroxyvitamin D + NADPH + O2 -> 1alpha,25-dihydroxyvitamin D + NADP+ + H2O (1,25(OH)2D3 is an antiproliferative agent that may inhibit proliferation of breast cancer cells)
Substrates and products: 25-hydroxyvitamin D + NADPH + O2 -> 1alpha,25-dihydroxyvitamin D + NADP+ + H2O
Cofactors: NADPH
Source tissue: breast (enzyme expression analysis in different samples of women with and without breast cancer, no correlation with breast cancer development)

Townsend, K.; Evans, K.N.; Campbell, M.J.; Colston, K.W.; Adams, J.S.; Hewison, M. Biological actions of extra-renal 25-hydroxyvitamin D-1alpha-hydroxylase and implications for chemoprevention and treatment (2005), J. Steroid Biochem. Mol. Biol., 97, 103-109.
Organisms: Homo sapiens
Natural substrates and products: 25-hydroxyvitamin D + NADPH + O2 -> 1alpha,25-dihydroxyvitamin D + NADP+ + H2O (extra-renal functions of 1alpha-hydroxylase in vitamin D physiology, regulation, overview); functional analysis of vitamin D metabolism in cancer, locally synthesized 1,25(OH)2D3 may be inefficient in preventing tumor progression, mechanism, overview
Substrates and products: 25-hydroxyvitamin D + NADPH + O2 -> 1alpha,25-dihydroxyvitamin D + NADP+ + H2O
Cofactors: NADPH
Source tissue: breast; colon; dendritic cell; epithelial cell; macrophage; altered expression of 1alpha-hydroxylase in different types of neoplasm including breast, prostate and colon cancers, autocrine/paracrine synthesis of 1,25(OH)2D3 is decreased in tumor cells and cell lines; prostate gland
Application: medicine (the enzyme is a target in cancer therapy and prevention)

Enzyme: EC 1.14.15.18: calcidiol 1-monooxygenase.
Bareis 2002, Names used: CYB27B1
Inouye 2001, Names used: CYB27B1 [Mus musculus, Homo sapiens]
Hosseinpour 2002, Names used: CYB27B1; vitamin D3 25- and 1alpha-hydroxylase (i.e. CYP2D25, microsomal, higher 25-hydroxylating than 1alpha-hydroxylating activity)
Somjen 2005, Names used: 25-hydroxyvitamin D-1alpha-hydroxylase
Panda 2004, Protein: CYP27B1 knockout mice, normal development when fed a 1alpha,25-dihydroxyvitamin D replacement or a high-calcium diet
Panda 2004, Names used: 25-hydroxyvitamin D-1alpha-hydroxylase
St-Arnaud 2003, Names used: 25-hydroxyvitamin D-1alpha-hydroxylase
Eyles 2005, Names used: 25-hydroxyvitamin D-1alpha-hydroxylase
Diesel 2004, Protein: several splicing variants
Diesel 2004, Names used: P450 cytochrome 25-hydroxyvitamin D3 1alpha-hydroxylase
Khorchide 2005, Names used: 25-hydroxyvitamin D-1alpha-hydroxylase
Ma 2004, Names used: 25-hydroxyvitamin D-1alpha-hydroxylase
Friedrich 2006, Names used: 1alpha-OHase; extra-renal 25-hydroxyvitamin D3 1alpha-hydroxylase; [25(OH)D3]-1alpha-hydroxylase
Furster 1999, Protein: full-length and truncated enzyme forms
Furster 1999, Names used: CYP27A; cf. EC 1.14.13.15; vitamin D3 25-hydroxylase
Segersten 2005, Protein: CYP27B1 (O15528)
Segersten 2005, Names used: 1alpha-hydroxylase; 25-hydroxyvitamin D3 1alpha-hydroxylase
Matusiak 2005, Names used: 25-hydroxyvitamin D3-1alpha-hydroxylase
Kallay 2005, Names used: vitamin D hydroxylase
Yamamoto 2005, Names used: CYP27B1
Xue 2005, Names used: 25-hydroxyvitamin D-1alpha-hydroxylase
Stoffels 2006, Names used: 25-hydroxyvitamin-D3-1alpha-hydroxylase
Overbergh 2006, Protein: CYP27B1 (O15528)
Overbergh 2006, Names used: 25-hydroxyvitamin D-1alpha-hydroxylase
Khadzkou 2006, Protein: female patients with papillary thyroid carcinoma
Khadzkou 2006, Names used: 25-hydroxyvitamin D3 1alpha-hydroxylase
Hendrix 2005, Names used: 25-hydroxyvitamin D 1alpha-hydroxylase; CYP27B1
Carneiro de Lyra 2006, Protein: women with and without breast cancer
Carneiro de Lyra 2006, Names used: 1alpha-hydroxylase
Townsend 2005, Names used: 1alpha-hydroxylase; 25-hydroxyvitamin D-1alpha-hydroxylase; CYP27B1; extra-renal 25-hydroxyvitamin D-1alpha-hydroxylase